A compound

Properties
- Formula: C10H14N4O4
- Exact mass: 254.1015
- Mol weight: 254.24

This compound is Dyphylline.
KEGG compound C07819
Also called: Diprophylline

Comment
- Same as: D00691

Cross-references
- CAS: 479-18-5
- PubChem: 10021
- ChEBI: 4728
- KNApSAcK: C00030143
- NIKKAJI: J2.054K
